Tartrazine (part 1 of 2)
Rattus norvegicus, Comparative Toxicogenomics Database, MeSH D013645

Tartrazine results in increased expression of mRNA:
- Bcl2l1, Cdk2, Cdkn1b, Mki67 (PMID 31032366)
- Casp3, Col1a1, Fn1, Tgfb1 (PMID 30847814)
- Il10, Il1b, Il6 (PMID 30096597)
- Casp9, Tp53 (PMID 33316931)

Tartrazine results in increased expression of protein:
- Alpl, Got1, Gpt (PMID 28243541)
- Casp3, Col1a1, Tgfb1 (PMID 30847814)
- Nos3, Vegfa (PMID 30096597)
- Alb (PMID 22317828)
- Got2 (PMID 29854586)

Tartrazine results in decreased expression of mRNA:
- Il1b, Tnf, Trpm2 (PMID 39866447)
- Cat, Sod1 (PMID 30847814)
- Tp53 (PMID 31032366)

Tartrazine results in decreased activity of protein:
- Gpx1, Sod1 (PMID 22417523)
- Cat (PMID 20678534)
- Gsr (PMID 29427609)

Tartrazine affects the expression of mRNA:
- Il1b, Il6, Tnf, Trpm2 (PMID 39619970)

Tartrazine results in increased secretion of protein:
- Alb, Got1, Gpt (PMID 20678534)

Tartrazine results in increased activity of protein:
- Alpl, Got2 (PMID 30657462)
- Gpt (PMID 22317828)

Tartrazine results in decreased expression of protein:
- Cat, Gsr, Sod1 (PMID 29854586)

Interactions in context:
- [Erythrosine co-treated with Tartrazine] results in increased activity of ACHE protein (PMID 33748463)
- [9,10-Dimethyl-1,2-benzanthracene co-treated with Tartrazine] results in increased expression of AFP protein (PMID 34972512)
- [Tartrazine co-treated with metanil yellow co-treated with 6-hydroxy-5-((p- sulfophenyl)azo)-2-naphthalenesulfonic acid disodium salt] results in increased expression of ALB protein (PMID 26862277)
- [Tartrazine co-treated with vanillin] results in increased expression of ALB protein (PMID 22317828)
- crocin inhibits the reaction [Tartrazine results in increased activity of ALPL protein] (PMID 30657462)
- Nigella sativa oil inhibits the reaction [Tartrazine results in increased expression of ALPL protein] (PMID 29854586)
- Aspirin inhibits the reaction [Tartrazine results in increased expression of BCL2L1 mRNA] (PMID 31032366)
- crocin inhibits the reaction [Tartrazine results in increased expression of CASP3 protein] (PMID 32870427)
- nanocurcumin inhibits the reaction [Tartrazine results in increased expression of CASP3 mRNA] (PMID 33316931)
- thymoquinone inhibits the reaction [Tartrazine results in increased expression of CASP3 protein] (PMID 38408527)
- nanocurcumin inhibits the reaction [Tartrazine results in increased expression of CASP9 mRNA] (PMID 33316931)
- [Tartrazine co-treated with Erythrosine] affects the expression of CASP9 mRNA (PMID 32981412)
- [9,10-Dimethyl-1,2-benzanthracene co-treated with Tartrazine] results in decreased activity of CAT protein (PMID 34972512)
- Cod Liver Oil inhibits the reaction [Tartrazine results in decreased activity of CAT protein] (PMID 26190785)
- crocin inhibits the reaction [Tartrazine results in decreased activity of CAT protein] (PMID 29217164)
- crocin inhibits the reaction [Tartrazine results in decreased expression of CAT protein] (PMID 32870427)
- Curcumin inhibits the reaction [Tartrazine results in decreased activity of CAT protein] (PMID 28239801)
- [Erythrosine co-treated with Tartrazine] results in decreased expression of CAT protein (PMID 33748463)
- nanocurcumin inhibits the reaction [Tartrazine results in decreased expression of and results in decreased activity of CAT protein] (PMID 33316931)
- Nigella sativa oil inhibits the reaction [Tartrazine results in decreased expression of CAT protein] (PMID 29854586)
- royal jelly inhibits the reaction [Tartrazine results in decreased activity of CAT protein] (PMID 26190785)
- [Tartrazine co-treated with metanil yellow co-treated with 6-hydroxy-5-((p- sulfophenyl)azo)-2-naphthalenesulfonic acid disodium salt] results in decreased activity of CAT protein (PMID 26862277)
- Tartrazine results in decreased expression of and results in decreased activity of CAT protein (PMID 33316931)
- Aspirin inhibits the reaction [Tartrazine results in increased expression of CDK2 mRNA] (PMID 31032366)
- Aspirin inhibits the reaction [Tartrazine results in increased expression of CDKN1B mRNA] (PMID 31032366)
- [ponceau 4R co-treated with Allura Red AC Dye co-treated with 6-hydroxy-5-((p- sulfophenyl)azo)-2-naphthalenesulfonic acid disodium salt co-treated with Tartrazine co-treated with Amaranth Dye co-treated with brilliant blue co-treated with Indigo Carmine co-treated with Erythrosine co-treated with azo rubin S] results in decreased expression of CHRNA4 protein (PMID 23429044)
- [ponceau 4R co-treated with Allura Red AC Dye co-treated with 6-hydroxy-5-((p- sulfophenyl)azo)-2-naphthalenesulfonic acid disodium salt co-treated with Tartrazine co-treated with Amaranth Dye co-treated with brilliant blue co-treated with Indigo Carmine co-treated with Erythrosine co-treated with azo rubin S] results in increased expression of CHRNB2 protein (PMID 23429044)
- [Erythrosine co-treated with ponceau 4R co-treated with Allura Red AC Dye co-treated with 6-hydroxy-5-((p- sulfophenyl)azo)-2-naphthalenesulfonic acid disodium salt co-treated with Tartrazine co-treated with Amaranth Dye co-treated with brilliant blue co-treated with azo rubin S co-treated with Indigo Carmine] affects the expression of CYP1A1 protein (PMID 27852938)
- [Tartrazine co-treated with Erythrosine] results in increased expression of FSHB protein (PMID 33565293)
- crocin inhibits the reaction [Tartrazine results in increased activity of GOT2 protein] (PMID 30657462)
- Nigella sativa oil inhibits the reaction [Tartrazine results in increased expression of GOT2 protein] (PMID 29854586)
- crocin inhibits the reaction [Tartrazine results in increased activity of GPT protein] (PMID 30657462)
- Curcumin inhibits the reaction [Tartrazine results in increased activity of GPT protein] (PMID 28239801)
- Nigella sativa oil inhibits the reaction [Tartrazine results in increased expression of GPT protein] (PMID 29854586)
- [Tartrazine co-treated with vanillin] results in increased activity of GPT protein (PMID 22317828)
- nanocurcumin inhibits the reaction [Tartrazine results in decreased expression of and results in decreased activity of GPX1 protein] (PMID 33316931)
- Tartrazine results in decreased expression of and results in decreased activity of GPX1 protein (PMID 33316931)
- [Erythrosine co-treated with ponceau 4R co-treated with Allura Red AC Dye co-treated with 6-hydroxy-5-((p- sulfophenyl)azo)-2-naphthalenesulfonic acid disodium salt co-treated with Tartrazine co-treated with Amaranth Dye co-treated with brilliant blue co-treated with azo rubin S co-treated with Indigo Carmine] results in decreased expression of GRIN2A protein (PMID 31679476)
- [ponceau 4R co-treated with Allura Red AC Dye co-treated with 6-hydroxy-5-((p- sulfophenyl)azo)-2-naphthalenesulfonic acid disodium salt co-treated with Tartrazine co-treated with Amaranth Dye co-treated with brilliant blue co-treated with Indigo Carmine co-treated with Erythrosine co-treated with azo rubin S] results in decreased expression of GRIN2A protein (PMID 23429044)
- [ponceau 4R co-treated with Allura Red AC Dye co-treated with 6-hydroxy-5-((p- sulfophenyl)azo)-2-naphthalenesulfonic acid disodium salt co-treated with Tartrazine co-treated with Amaranth Dye co-treated with brilliant blue co-treated with Indigo Carmine co-treated with Erythrosine co-treated with azo rubin S] results in increased expression of GRIN2A protein (PMID 23429044)
- [Erythrosine co-treated with ponceau 4R co-treated with Allura Red AC Dye co-treated with 6-hydroxy-5-((p- sulfophenyl)azo)-2-naphthalenesulfonic acid disodium salt co-treated with Tartrazine co-treated with Amaranth Dye co-treated with brilliant blue co-treated with azo rubin S co-treated with Indigo Carmine] results in decreased expression of GRIN2B protein (PMID 31679476)
- Nigella sativa oil inhibits the reaction [Tartrazine results in decreased expression of GSR protein] (PMID 29854586)
- [Erythrosine co-treated with ponceau 4R co-treated with Allura Red AC Dye co-treated with 6-hydroxy-5-((p- sulfophenyl)azo)-2-naphthalenesulfonic acid disodium salt co-treated with Tartrazine co-treated with Amaranth Dye co-treated with brilliant blue co-treated with azo rubin S co-treated with Indigo Carmine] results in decreased expression of GSTA1 protein (PMID 27852938)
- [Erythrosine co-treated with ponceau 4R co-treated with Allura Red AC Dye co-treated with 6-hydroxy-5-((p- sulfophenyl)azo)-2-naphthalenesulfonic acid disodium salt co-treated with Tartrazine co-treated with Amaranth Dye co-treated with brilliant blue co-treated with azo rubin S co-treated with Indigo Carmine] results in increased expression of GSTM1 protein (PMID 27852938)
- [Erythrosine co-treated with ponceau 4R co-treated with Allura Red AC Dye co-treated with 6-hydroxy-5-((p- sulfophenyl)azo)-2-naphthalenesulfonic acid disodium salt co-treated with Tartrazine co-treated with Amaranth Dye co-treated with brilliant blue co-treated with azo rubin S co-treated with Indigo Carmine] results in decreased expression of GSTT1 protein (PMID 27852938)
- [Tartrazine co-treated with Erythrosine] affects the expression of HAVCR1 mRNA (PMID 32981412)
- [Tartrazine co-treated with Erythrosine] affects the expression of IL1A mRNA (PMID 33565293)
- [Tartrazine co-treated with Erythrosine] results in increased expression of IL1B mRNA (PMID 33565293)
- [Tartrazine co-treated with Erythrosine] results in increased expression of LHB protein (PMID 33565293)
- [Tartrazine co-treated with Erythrosine] results in increased expression of LHCGR mRNA (PMID 33565293)
- Aspirin inhibits the reaction [Tartrazine results in increased expression of MKI67 mRNA] (PMID 31032366)
- [Erythrosine co-treated with ponceau 4R co-treated with Allura Red AC Dye co-treated with 6-hydroxy-5-((p- sulfophenyl)azo)-2-naphthalenesulfonic acid disodium salt co-treated with Tartrazine co-treated with Amaranth Dye co-treated with brilliant blue co-treated with azo rubin S co-treated with Indigo Carmine] results in increased expression of MKI67 protein (PMID 24941295)
- [9,10-Dimethyl-1,2-benzanthracene co-treated with Tartrazine] results in increased expression of MUC1 protein (PMID 34972512)
- crocin inhibits the reaction [Tartrazine results in decreased expression of SOD1 protein] (PMID 32870427)
- Nigella sativa oil inhibits the reaction [Tartrazine results in decreased expression of SOD1 protein] (PMID 29854586)
- [Tartrazine co-treated with Erythrosine] affects the expression of TESK1 mRNA (PMID 33565293)
- [Erythrosine co-treated with Tartrazine] results in increased expression of TNF protein (PMID 33748463)
- [Tartrazine co-treated with Erythrosine] affects the expression of TNF mRNA (PMID 33565293)
- [Tartrazine co-treated with Erythrosine] results in increased expression of TNF mRNA (PMID 32981412)
- nanocurcumin inhibits the reaction [Tartrazine results in increased expression of TP53 mRNA] (PMID 33316931)
- [Erythrosine co-treated with ponceau 4R co-treated with Allura Red AC Dye co-treated with 6-hydroxy-5-((p- sulfophenyl)azo)-2-naphthalenesulfonic acid disodium salt co-treated with Tartrazine co-treated with Amaranth Dye co-treated with brilliant blue co-treated with azo rubin S co-treated with Indigo Carmine] results in decreased expression of VIL1 protein (PMID 24941295)

Effects on cell and tissue processes:
- Curcumin inhibits the reaction [Tartrazine results in increased alkaline phosphatase activity], in Serum (PMID 28239801)
- [Tartrazine co-treated with vanillin] results in increased alkaline phosphatase activity, in Serum (PMID 22317828)
- Tartrazine results in increased alkaline phosphatase activity, in Serum (PMID 22317828, 28239801, 29981020)
- crocin inhibits the reaction [Tartrazine results in increased antioxidant activity], in Liver (PMID 30657462)
- Tartrazine results in decreased antioxidant activity, in Blood, Serum (PMID 38408527)
- Tartrazine results in increased antioxidant activity, in Liver (PMID 30657462)
- thymoquinone inhibits the reaction [Tartrazine results in decreased antioxidant activity], in Blood, Serum (PMID 38408527)
- alpha-Tocopherol inhibits the reaction [Tartrazine results in increased apoptotic chromosome condensation], in Prefrontal Cortex (PMID 28126192)
- [Tartrazine co-treated with metanil yellow co-treated with 6-hydroxy-5-((p- sulfophenyl)azo)-2-naphthalenesulfonic acid disodium salt] results in increased apoptotic chromosome condensation, in Liver (PMID 26862277)
- Tartrazine results in increased apoptotic chromosome condensation, in Spleen (PMID 30096597)
- Tartrazine results in increased apoptotic chromosome condensation, in Prefrontal Cortex (PMID 28126192)
- Tartrazine results in increased apoptotic process, in Hepatocytes (PMID 39619970)
- Tartrazine results in decreased bone mineralization, in Femur (PMID 39619970)
- alpha-Tocopherol inhibits the reaction [[Tartrazine affects brain development] which results in increased glial cell proliferation], in Prefrontal Cortex, Neuroglia (PMID 28126192)
- alpha-Tocopherol inhibits the reaction [[Tartrazine affects brain development] which results in increased neuron death], in Prefrontal Cortex, Neurons (PMID 28126192)
- Tartrazine affects brain development, in Prefrontal Cortex (PMID 28126192)
- [Tartrazine affects brain development] which results in increased glial cell proliferation, in Prefrontal Cortex, Neuroglia (PMID 28126192)
- [Tartrazine affects brain development] which results in increased neuron death, in Prefrontal Cortex, Neurons (PMID 28126192)
- Tartrazine results in increased cardiac muscle tissue morphogenesis, in Heart (PMID 39619970)
- crocin inhibits the reaction [Tartrazine results in decreased cell redox homeostasis], in Pancreas (PMID 32870427)
- Tartrazine results in decreased cell redox homeostasis, in Pancreas (PMID 32870427)
- Tartrazine results in decreased cell redox homeostasis, in Blood, Serum (PMID 28243541)
- Curcumin inhibits the reaction [[Tartrazine affects cholesterol metabolic process] which results in increased abundance of Cholesterol], in Serum (PMID 28239801)
- Curcumin inhibits the reaction [[Tartrazine affects cholesterol metabolic process] which results in increased abundance of Cholesterol, LDL], in Serum (PMID 28239801)
- Tartrazine affects cholesterol metabolic process, in Serum (PMID 28239801)
- [Tartrazine affects cholesterol metabolic process] which results in increased abundance of Cholesterol, in Serum (PMID 28239801)
- [Tartrazine affects cholesterol metabolic process] which results in increased abundance of Cholesterol, LDL, in Serum (PMID 28239801)
- [brilliant blue co-treated with Indigo Carmine co-treated with Amaranth Dye co-treated with Erythrosine co-treated with Tartrazine co-treated with 6-hydroxy-5-((p- sulfophenyl)azo)-2-naphthalenesulfonic acid disodium salt] results in decreased choline transport, in Brain (PMID 39341)
- [Erythrosine co-treated with ponceau 4R co-treated with Allura Red AC Dye co-treated with 6-hydroxy-5-((p- sulfophenyl)azo)-2-naphthalenesulfonic acid disodium salt co-treated with Tartrazine co-treated with Amaranth Dye co-treated with brilliant blue co-treated with azo rubin S co-treated with Indigo Carmine] affects cilium organization, in Larynx, Trachea (PMID 24941295)
- Tartrazine affects collagen fibril organization, in Femur (PMID 39619970)
- [Tartrazine affects collagen fibril organization] which affects collagen trimer, in Femur (PMID 39619970)
- [Tartrazine co-treated with metanil yellow co-treated with 6-hydroxy-5-((p- sulfophenyl)azo)-2-naphthalenesulfonic acid disodium salt] results in increased collagen fibril organization, in Liver (PMID 26862277)
- Curcumin inhibits the reaction [[Tartrazine affects creatinine metabolic process] which results in increased abundance of Creatinine], in Serum (PMID 28239801)
- Tartrazine affects creatinine metabolic process, in Serum (PMID 22317828, 28239801, 29981020)
- [Tartrazine affects creatinine metabolic process] which results in increased abundance of Creatinine, in Serum (PMID 22317828, 28239801, 29981020)
- [Tartrazine co-treated with Erythrosine] affects creatinine metabolic process, in Serum (PMID 32981412)
- [[Tartrazine co-treated with Erythrosine] affects creatinine metabolic process] which results in increased abundance of Creatinine, in Serum (PMID 32981412)
- [Tartrazine co-treated with vanillin] affects creatinine metabolic process, in Serum (PMID 22317828)
- [[Tartrazine co-treated with vanillin] affects creatinine metabolic process] which results in increased abundance of Creatinine, in Serum (PMID 22317828)
- alpha-Tocopherol inhibits the reaction [[Tartrazine results in decreased neuron projection development] which affects dendritic spine], in Prefrontal Cortex, Dendrites (PMID 28126192)
- [Tartrazine results in decreased neuron projection development] which affects dendritic spine, in Prefrontal Cortex, Dendrites (PMID 28126192)
- Tartrazine results in increased DNA catabolic process, endonucleolytic, in Liver (PMID 29981020)
- Tartrazine results in increased DNA catabolic process, endonucleolytic, in Kidney (PMID 29981020)
- [Tartrazine affects dopamine metabolic process] which results in decreased abundance of Dopamine, in Brain (PMID 26190785)
- Tartrazine results in increased eosinophil migration, in Gastric Mucosa (PMID 17505761)
- Tartrazine results in decreased erythrocyte homeostasis, in Blood (PMID 864790)
- [brilliant blue co-treated with Indigo Carmine co-treated with Amaranth Dye co-treated with Erythrosine co-treated with Tartrazine co-treated with 6-hydroxy-5-((p- sulfophenyl)azo)-2-naphthalenesulfonic acid disodium salt] results in decreased gamma-aminobutyric acid import, in Brain (PMID 39341)
- Cod Liver Oil inhibits the reaction [[Tartrazine affects gamma-aminobutyric acid metabolic process] which results in decreased abundance of gamma-Aminobutyric Acid], in Brain (PMID 26190785)
- royal jelly inhibits the reaction [[Tartrazine affects gamma-aminobutyric acid metabolic process] which results in decreased abundance of gamma-Aminobutyric Acid], in Brain (PMID 26190785)
- [Tartrazine affects gamma-aminobutyric acid metabolic process] which results in decreased abundance of gamma-Aminobutyric Acid, in Brain (PMID 26190785)
- Curcumin inhibits the reaction [[Tartrazine affects glutathione metabolic process] which results in decreased abundance of Glutathione], in Liver (PMID 28239801)
- Tartrazine affects glutathione metabolic process, in Liver (PMID 22317828, 28239801)
- Tartrazine affects glutathione metabolic process, in Blood (PMID 22317828)
- [Tartrazine affects glutathione metabolic process] which results in decreased abundance of Glutathione, in Liver (PMID 22317828, 28239801)
- [Tartrazine affects glutathione metabolic process] which results in decreased abundance of Glutathione, in Blood (PMID 22317828)
- [Tartrazine co-treated with metanil yellow co-treated with 6-hydroxy-5-((p- sulfophenyl)azo)-2-naphthalenesulfonic acid disodium salt] affects glutathione metabolic process, in Liver (PMID 26862277)
- [[Tartrazine co-treated with metanil yellow co-treated with 6-hydroxy-5-((p- sulfophenyl)azo)-2-naphthalenesulfonic acid disodium salt] affects glutathione metabolic process] which results in decreased abundance of Glutathione, in Liver (PMID 26862277)
- [Tartrazine co-treated with vanillin] affects glutathione metabolic process, in Blood (PMID 22317828)
- [Tartrazine co-treated with vanillin] affects glutathione metabolic process, in Liver (PMID 22317828)
- [[Tartrazine co-treated with vanillin] affects glutathione metabolic process] which results in decreased abundance of Glutathione, in Blood (PMID 22317828)
- [[Tartrazine co-treated with vanillin] affects glutathione metabolic process] which results in decreased abundance of Glutathione, in Liver (PMID 22317828)
- Curcumin inhibits the reaction [Tartrazine results in decreased glutathione peroxidase activity] (PMID 28239801)
- Tartrazine results in decreased glutathione peroxidase activity (PMID 28239801)
- [Tartrazine co-treated with vanillin] results in decreased glutathione transferase activity, in Blood (PMID 22317828)
- [Tartrazine co-treated with vanillin] results in decreased glutathione transferase activity, in Liver (PMID 22317828)
- Tartrazine results in decreased glutathione transferase activity, in Blood (PMID 22317828)
- Tartrazine results in decreased glutathione transferase activity, in Liver (PMID 22317828)
- Tartrazine results in decreased glutathione transferase activity, in Cerebellum (PMID 29427609)
- Tartrazine results in decreased glutathione transferase activity, in Frontal Lobe (PMID 29427609)
- Tartrazine results in decreased glutathione transferase activity, in Hippocampus (PMID 29427609)
- Tartrazine results in decreased glutathione transferase activity, in Corpus Striatum (PMID 29427609)
- [brilliant blue co-treated with Indigo Carmine co-treated with Amaranth Dye co-treated with Erythrosine co-treated with Tartrazine co-treated with 6-hydroxy-5-((p- sulfophenyl)azo)-2-naphthalenesulfonic acid disodium salt] results in decreased glycine transport, in Brain (PMID 39341)
- [Food Coloring Agents results in increased abundance of [brilliant blue co-treated with Indigo Carmine co-treated with Fast Green FCF co-treated with Erythrosine co-treated with Tartrazine co-treated with 6-hydroxy-5-((p- sulfophenyl)azo)-2-naphthalenesulfonic acid disodium salt co-treated with orange B]] which results in decreased habituation (PMID 551301)
- Tartrazine results in increased kidney cortex tubule cell dedifferentiation, in Kidney, Kidney Tubules (PMID 29854586)
- Curcumin inhibits the reaction [Tartrazine results in increased lactate dehydrogenase activity], in Serum (PMID 28239801)
- Tartrazine results in increased lactate dehydrogenase activity, in Serum (PMID 28239801)
- [Tartrazine co-treated with vanillin] results in increased L-alanine:2-oxoglutarate aminotransferase activity, in Serum (PMID 22317828)
- Tartrazine results in increased L-alanine:2-oxoglutarate aminotransferase activity, in Serum (PMID 22317828, 29981020)
- [Tartrazine results in increased L-alanine:2-oxoglutarate aminotransferase activity] which results in increased activity of GPT protein, in Serum (PMID 22317828, 29981020)
- Curcumin inhibits the reaction [Tartrazine results in increased L-aspartate:2-oxoglutarate aminotransferase activity], in Serum (PMID 28239801)
- [Tartrazine co-treated with vanillin] results in increased L-aspartate:2-oxoglutarate aminotransferase activity, in Serum (PMID 22317828)
- [[Tartrazine co-treated with vanillin] results in increased L-aspartate:2-oxoglutarate aminotransferase activity] which results in increased activity of GPT protein, in Serum (PMID 22317828)
- Tartrazine results in increased L-aspartate:2-oxoglutarate aminotransferase activity, in Serum (PMID 22317828, 28239801, 29981020)
- [Food Coloring Agents results in increased abundance of [brilliant blue co-treated with Indigo Carmine co-treated with Fast Green FCF co-treated with Erythrosine co-treated with Allura Red AC Dye co-treated with Tartrazine co-treated with 6-hydroxy-5-((p- sulfophenyl)azo)-2-naphthalenesulfonic acid disodium salt co-treated with orange B]] which results in decreased learning (PMID 7464455)
- [Food Coloring Agents results in increased abundance of [brilliant blue co-treated with Indigo Carmine co-treated with Fast Green FCF co-treated with Erythrosine co-treated with Tartrazine co-treated with 6-hydroxy-5-((p- sulfophenyl)azo)-2-naphthalenesulfonic acid disodium salt co-treated with orange B]] which results in decreased learning (PMID 551301)
- Tartrazine results in increased leukocyte migration involved in inflammatory response, in Lung (PMID 39619970)
- Tartrazine results in increased leukocyte migration involved in inflammatory response, in Liver (PMID 29981020)
- Tartrazine results in increased leukocyte proliferation, in Lymphocytes (PMID 29981020)
